Gautam2020-Metabolic network of Thermotoga sp. Strain RQ7 (BioModels BIOMD0000001092): Sulfur metabolism
Organism: Thermotoga sp. RQ7
7 reactions and 7 genes.
The model assigns no subsystems; reactions are grouped by the KEGG pathway of their KEGG reaction, so a group may be only a fragment of its pathway.

reaction | equation | compartment | EC | gene rule | PMID
SERAT: Serine O-acetyltransferase | Acetyl_CoA + L-Serine <-> O-Acetyl-L-serine + CoA | cytosol | 2.3.1.30 | TRQ7_RS01330 | -
CYSS: Cysteine synthase | O-Acetyl-L-serine + Hydrogen sulfide -> Acetate + L-Cysteine + H | cytosol | 2.5.1.47, 2.5.1.65 | TRQ7_RS01335 or TRQ7_RS00225 | -
SADT: Sulfate adenyltransferase | ATP + H + Sulfate -> Adenosine 5'-phosphosulfate + Diphosphate | cytosol | 2.7.7.4 | TRQ7_RS01605 | -
ADSK: Adenylyl-sulfate kinase | Adenosine 5'-phosphosulfate + ATP -> ADP + H + 3'-Phosphoadenylyl sulfate | cytosol | 2.7.1.25 | TRQ7_RS01630 | -
PAPSR: Phosphoadenylyl-sulfate reductase (thioredoxin) | 3'-Phosphoadenylyl sulfate + Reduced thioredoxin -> 2 H + Adenosine 3',5'-bisphosphate + Sulfite + Oxidized thioredoxin | cytosol | 1.8.4.8 | TRQ7_RS00290 | -
SULR: Sulfite reductase (NADPH2) | 5 H + 3 NADPH + Sulfite -> 3 H2O + Hydrogen sulfide + 3 NADP | cytosol | 1.8.1.2 | - | -
SHSL2r: O-succinylhomoserine lyase (H2S) | Hydrogen sulfide + O-Succinyl-L-homoserine <-> H + L-Homocysteine + Succinate | cytosol | 2.5.1.48, 2.5.1.- | TRQ7_RS07870 | -